MNXR151603: Acyl-CoA-Carboxylase

Reaction: CO2 (MNXM13) + Hexacosanoyl-CoA (MNXM727223) = Carboxy hexacosanoyl-CoA (MNXM2219) + H2O (WATER)
Not balanced or not checked.
Compounds:
- CO2 (MNXM13; chebi:16526), CO2, charge 0, SMILES O=C=O
- Hexacosanoyl-CoA (MNXM727223; seedM:cpd15241)
- Carboxy hexacosanoyl-CoA (MNXM2219; biggM:chexccoa)
- H2O (WATER; mnx:WATER), H2O, charge 0, SMILES [H]O[H]

The same reaction in each source database:
- ModelSEED rxn10639 (Acyl-CoA-Carboxylase; ACCC; Acyl-CoA Carboxylase): CO2 + Hexacosanoyl-CoA = H2O + carboxy hexacosanoyl-CoA
